Ddx6: innate immunity interactions
Curated in InnateDB. Organism: Mus musculus.

Ddx6 interacts with Rc3h1 (physical association). anti bait coimmunoprecipitation, T-helper 1 cell, embryonic stem cell, PMID 20639877